# T-box(Ala) - Streptococcaceae

Organism: Streptococcaceae
Source: RegPrecise 3
Regulator type: RNA regulatory element
Genomes: Streptococcus pyogenes M1 GAS (1 genes); Streptococcus pneumoniae TIGR4 (2 genes); Streptococcus agalactiae 2603V/R (2 genes); Streptococcus mutans UA159 (2 genes); Streptococcus uberis 0140J (1 genes); Lactococcus lactis subsp. cremoris SK11 (1 genes); Lactococcus lactis subsp. lactis Il1403 (1 genes); Streptococcus thermophilus CNRZ1066 (1 genes); Streptococcus mitis B6 (2 genes); Streptococcus sanguinis SK36 (2 genes); Streptococcus suis 05ZYH33 (2 genes); Streptococcus gordonii str. Challis substr. CH1 (2 genes); Streptococcus dysgalactiae subsp. equisimilis GGS_124 (2 genes); Streptococcus equi subsp. zooepidemicus MGCS10565 (1 genes); Streptococcus gallolyticus UCN34 (1 genes)

Regulated gene orthologs, most conserved first:
- alaS (Alanyl-tRNA synthetase (EC 6.1.1.7)): 15 of 15 genomes (SPy1389, SP_1383, SAG0810, SMU.650, SUB1230, LACR_1887, L0343, str0457, smi_0749, SSA_0756, SSU05_1236, SGO_1570, SDEG_1430, Sez_0667, GALLO_0674)
- COG4894 (hypothetical protein): 8 of 15 genomes (SP_1384, SAG0809, SMU.649, smi_0748, SSA_0755, SSU05_1237, SGO_1571, SDEG_1431)

Biological process: Amino acid metabolism
Effector: Ala-tRNA
Regulator family: RF00230
